Amenorrhea
Organism: Homo sapiens
Source: DisGeNet, disease

Members (6):
- CPB2, CYP17A1, CYP19A1, FSHB, POR, PRL